Quercetin (part 1 of 7)
Mus musculus, Comparative Toxicogenomics Database, MeSH D011794

Quercetin results in increased expression of mRNA:
- Acox2, Agxt, Apoe, Arg1, Asl, Bgn, Bhmt, Ccl5, Cd74, Col6a1, Col6a3, Cth, Cyp2c39, Dmpk, Gldc, Got1, HLA-DMA, HLA-DQA1, HLA-DQB1, HLA-DRB1, Hsd17b10, Igfbp7, Mat1a, Rgs5, Shmt1 (PMID 16455785)
- Cdk7, Cops2, Cops8, Creld2, Ercc3, Gzma, Gzmb, H2-Aa, H2-Ab1, H2-DMa, Igkv13-84, Igkv7-33, Mlh1, Nfkbib, Polb, Polr2c, Rbl1, Sirt6, Wfdc18 (PMID 25862958)
- Abcc1, Ccl8, Cd40, Cntnap1, Cox7b2, Il1b, Il1rn, Lingo1, Ncapg, Phka2, Ube2a, Vcam1 (PMID 22185406)
- Ahr, Cyp1a1, Cyp1b1, Gstp1, Nqo1, Ugt1a6a (PMID 22334599)
- Cat, Gpx3, Keap1, Nfe2l2, Sod2 (PMID 23295412)
- Gclc, Gclm, Gss (PMID 19183254)
- Prkcd, Prkcg, Prkci (PMID 26076811)
- Il10, Mgl2 (PMID 24465016)
- Ppargc1a, Sirt1 (PMID 19211721)
- Abca1 (PMID 22711909)
- Bax (PMID 25543474)
- Bdnf (PMID 30368985)
- Gja1 (PMID 32232643)
- Hmox1 (PMID 14563492)
- Pon1 (PMID 20228421)
- Pon2 (PMID 19865538)
- Ppara (PMID 25204422)
- Star (PMID 17332522)
- Trp53 (PMID 25658812)

Quercetin results in decreased expression of mRNA:
- Abcd2, Ccnd2, Cd69, Icam1, Ifngr1, Il12b, Il1a, Il6, Nfatc1, Ptbp2, Rasgrp1, Rasgrp3, Socs3, Tnf, Tnp1, Traf1, Ube2d2a (PMID 22185406)
- Acaa1a, Aldh4a1, Cyp1a1, CYP2A13, CYP2J2, CYP3A2, Cyp51, Ehhadh, Gpx2, Gsta2, Gsta4, Gstk1, Gstm3, Gstm5, Gstm6, Gstt1 (PMID 16455785)
- Atm, Bdh2, Bend5, Bmp8b, Brca2, Chek1, Hmgcs2, Mgll, Mre11a, Nr4a1, Nt5e, P3h4, Prkdc, Slc4a11 (PMID 25862958)
- Egfr, Fos, Mapk1, Trp53, Vegfa (PMID 36819991)
- Prkca, Prkcb, Prkce, Prkch, Prkcz (PMID 26076811)
- Acly, Fasn, Pnpla3 (PMID 17032037)
- Hspa1a, Hspa1b, Hspb1 (PMID 17349211)
- Akt1, Ldha (PMID 25658812)
- Ccl2, Il1b (PMID 24465016)
- Mmp2, Stat3 (PMID 24275163)
- Bcl2 (PMID 25543474)
- Cldn11 (PMID 32232643)
- Gli1 (PMID 20395211)
- Lep (PMID 19914226)
- Mmp9 (PMID 16304905)
- Nos2 (PMID 17135264)
- Ptgs2 (PMID 20361964)
- Ubc (PMID 19496084)

Quercetin results in increased expression of protein:
- Bak1, Bax (PMID 17039455)
- Casp3, Casp9 (PMID 18586010)
- Dct, Tyr (PMID 24318284)
- Abca1 (PMID 22711909)
- Adipoq (PMID 30445784)
- Bmi1 (PMID 24902966)
- Cyp1a1 (PMID 29432836)
- Egr1 (PMID 22174042)
- Gclc (PMID 36584933)
- Gclm (PMID 27777014)
- H2ax (PMID 24595819)
- Hmox1 (PMID 14563492)
- Nfe2l2 (PMID 26505893)
- Nqo1 (PMID 26623679)
- Pon1 (PMID 20228421)
- Pon2 (PMID 19865538)
- Sirt1 (PMID 24465016)
- Tollip (PMID 23353651)
- Trp53 (PMID 25658812)

Quercetin results in decreased activity of protein:
- Cyp1a1, Cyp1a2, Cyp1b1, Cyp2a4, Cyp2b10, Cyp2c29, Cyp2d22, Cyp2e1, Cyp3a11 (PMID 18420780)
- Acly, Fasn (PMID 17032037)
- Ada (PMID 7853360)
- Ano1 (PMID 25967872)
- Ephx2 (PMID 3621371)
- Maoa (PMID 23009399)
- Mmp2 (PMID 24275163)
- Mmp9 (PMID 14593496)
- Stat5b (PMID 30114225)
- Tnf (PMID 20438634)
- Tnfsf11 (PMID 19495926)
- Trpm7 (PMID 24647664)

Quercetin results in decreased expression of protein:
- Akt1, Ldha (PMID 25658812)
- Bcl2, Prkca (PMID 15538571)
- Cav1, Cav2 (PMID 12134086)
- Lep, Rbp4 (PMID 30445784)
- Mcl1, Vegfa (PMID 24275163)
- Ccl2 (PMID 16794257)
- F8 (PMID 32757775)
- Gli1 (PMID 20395211)
- Mki67 (PMID 15067354)
- Parp1 (PMID 17039455)
- Rela (PMID 29432836)
- Tnf (PMID 20579867)
- Tyrp1 (PMID 21290442)

Quercetin results in increased phosphorylation of protein:
- Acaca, Tbc1d1 (PMID 26627467)
- Chek1, Chek2 (PMID 24595819)
- Mapk1, Mapk3 (PMID 15876423)
- Prkaa1, Tbc1d4 (PMID 24343960)
- Creb1 (PMID 12826665)
- Map3k7 (PMID 22711909)
- Stk11 (PMID 24465016)

Quercetin results in decreased phosphorylation of protein:
- Bad, Mapk1, Mapk3 (PMID 12826665)
- Jak2, Src, Stat3 (PMID 24275163)
- Akt1 (PMID 22850125)
- Creb1 (PMID 17135264)
- Pik3r1 (PMID 25658812)

Quercetin affects the expression of mRNA:
- Cyp3a13, Gsta1, Gstp2, Sult1b1, Sult1d1 (PMID 19270413)
- Aldh2, Cyp2b10 (PMID 16455785)
- mt-Atp6, mt-Nd2 (PMID 26363153)

Quercetin results in increased activity of protein:
- Ahr (PMID 30203046)
- Casp3 (PMID 12826665)
- Casp9 (PMID 26076811)
- Cryz (PMID 8968052)
- Nfe2l2 (PMID 20579867)
- Nqo1 (PMID 12628514)
- Nr1i2 (PMID 26238175)

Quercetin results in decreased expression of:
- Bcl2, Prkca (PMID 24275163)
- Hsf1 (PMID 16579653)

Quercetin results in increased cleavage of protein:
- Casp3, Parp1, Prkcd (PMID 26076811)

Quercetin affects the expression of protein:
- Dct, Tyr (PMID 21290442)
- Hspa1a (PMID 14606951)

Quercetin results in increased expression of:
- Il10, Il1b, Il6 (PMID 22064046)

Quercetin affects the localization of protein:
- Nfe2l2 (PMID 22138401)
- Prkcd (PMID 15538571)
- Trp53 (PMID 18813348)

Quercetin affects the activity of protein:
- Nr3c1 (PMID 10590836)
- Sirt1 (PMID 24025686)
- Tyr (PMID 21290442)

Quercetin affects the expression of:
- Ccnb1, Cdk1 (PMID 15067354)

Quercetin affects the phosphorylation of protein:
- Ccnb1, Cdk1 (PMID 15067354)

Quercetin analog results in increased activity of protein:
- Gclm, Nqo1 (PMID 27777014)

Quercetin analog results in increased expression of mRNA:
- Hmox1 (PMID 27777014)

Quercetin analog results in increased expression of protein:
- Hmox1 (PMID 27777014)

Quercetin results in decreased secretion of protein:
- Lep (PMID 19914226)

Quercetin affects the expression of protein modified form:
- Tyr (PMID 21290442)

Interactions in context:
- Glutathione promotes the reaction [Quercetin results in increased expression of ABCA1 mRNA] (PMID 25204422)
- MAPK14 protein promotes the reaction [Quercetin promotes the reaction [NR1H3 protein binds to ABCA1 promoter]] (PMID 22711909)
- MAPK14 protein promotes the reaction [Quercetin promotes the reaction [SP1 protein binds to ABCA1 promoter]] (PMID 22711909)
- MAPK14 protein promotes the reaction [Quercetin results in increased expression of ABCA1 mRNA] (PMID 22711909)
- MAPK14 protein promotes the reaction [Quercetin results in increased expression of ABCA1 protein] (PMID 22711909)
- Quercetin promotes the reaction [Glutathione results in increased expression of ABCA1 mRNA] (PMID 25204422)
- Quercetin promotes the reaction [SP1 protein binds to ABCA1 promoter] (PMID 22711909)
- SB 203580 inhibits the reaction [Quercetin results in increased expression of ABCA1 mRNA] (PMID 22711909)
- SB 203580 inhibits the reaction [Quercetin results in increased expression of ABCA1 protein] (PMID 22711909)
- Quercetin inhibits the reaction [Lipopolysaccharides results in increased expression of ABCC1 mRNA] (PMID 22185406)
- Quercetin affects the reaction [Lipopolysaccharides results in decreased expression of ABCD2 mRNA] (PMID 22185406)
- ABCG2 protein affects the export of Quercetin (PMID 15749994)
- Quercetin inhibits the reaction [Dietary Fats results in decreased expression of ABCG5 protein] (PMID 22447684)
- Quercetin inhibits the reaction [Dietary Fats results in increased expression of ABCG5 mRNA] (PMID 22447684)
- [Dexamethasone co-treated with 1-Methyl-3-isobutylxanthine co-treated with INS1 protein co-treated with Quercetin] results in increased phosphorylation of ACACA protein (PMID 18586010)
- Quercetin affects the reaction [Dietary Fats affects the activity of ACE protein] (PMID 27260466)
- Quercetin affects the reaction [Dietary Fats affects the expression of ACE mRNA] (PMID 27260466)
- [Quercetin co-treated with Dietary Fats] affects the expression of ACOT3 mRNA (PMID 23359794)
- Quercetin inhibits the reaction [Carbon Tetrachloride results in increased expression of ACTA2 mRNA] (PMID 27601294)
- Quercetin inhibits the reaction [Carbon Tetrachloride results in increased expression of ACTA2 protein] (PMID 27601294)
- Quercetin inhibits the reaction [[Methionine deficiency co-treated with Choline deficiency] results in increased expression of ACTA2 protein] (PMID 22915297)
- [Quercetin co-treated with Tetrachlorodibenzodioxin] results in decreased activity of ADA protein (PMID 7853360)
- Quercetin inhibits the reaction [Benzo(a)pyrene results in increased activity of ADA protein] (PMID 18057710)
- Tetrachlorodibenzodioxin inhibits the reaction [Quercetin results in decreased activity of ADA protein] (PMID 7853360)
- Quercetin inhibits the reaction [Dietary Fats results in increased expression of ADGRE1 mRNA] (PMID 24465016, 25614714)
- Quercetin inhibits the reaction [[Dietary Fats co-treated with Dietary Sucrose] results in decreased expression of ADIPOQ protein] (PMID 21462320)
- Quercetin inhibits the reaction [Dietary Fats results in decreased expression of ADIPOQ protein] (PMID 24465016)
- Quercetin affects the reaction [sodium arsenate affects the expression of AFP protein] (PMID 37797956)
- [Quercetin co-treated with Dietary Fats] results in decreased expression of AGT mRNA (PMID 27260466)
- Quercetin affects the reaction [Dietary Fats affects the expression of AGTR1A mRNA] (PMID 27260466)
- Quercetin inhibits the reaction [Tetrachlorodibenzodioxin results in increased activity of AHR protein] (PMID 17869316)
- Quercetin inhibits the reaction [Cisplatin affects the localization of AIFM1 protein] (PMID 38490643)
- Quercetin inhibits the reaction [CPG-oligonucleotide affects the localization of AIFM1 protein] (PMID 17046822)
- Quercetin inhibits the reaction [4-nitrobenzaldehyde affects the reduction of AKR7A5 protein] (PMID 12604212)
- 2-(4-morpholinyl)-8-phenyl-4H-1-benzopyran-4-one inhibits the reaction [Quercetin inhibits the reaction [Okadaic Acid results in decreased phosphorylation of AKT1 protein]] (PMID 27050422)
- acetyl-aspartyl-glutamyl-valyl-aspartal inhibits the reaction [Quercetin affects the expression of AKT1 protein] (PMID 12826665)
- [dorsomorphin co-treated with Quercetin] inhibits the reaction [[TNF protein co-treated with INS1 protein] results in decreased expression of AKT1 protein] (PMID 23439570)
- Quercetin affects the expression of and results in decreased phosphorylation of AKT1 protein (PMID 12826665)
- [Quercetin co-treated with Catechin] results in increased phosphorylation of AKT1 protein (PMID 26363153)
- [Quercetin co-treated with Hydrogen Peroxide] results in decreased expression of AKT1 protein (PMID 27494022)
- Quercetin inhibits the reaction [Dietary Fats results in decreased expression of AKT1 mRNA] (PMID 27260466)
- Quercetin inhibits the reaction [Hydrogen Peroxide results in increased phosphorylation of AKT1 protein] (PMID 27494022)
- Quercetin inhibits the reaction [IGF1 protein results in increased phosphorylation of AKT1 protein] (PMID 24353828)
- Quercetin inhibits the reaction [INS1 protein results in increased phosphorylation of AKT1 protein] (PMID 22850125)
- Quercetin inhibits the reaction [[lipopolysaccharide, Escherichia coli O111 B4 co-treated with IFNG protein] results in increased phosphorylation of AKT1 protein] (PMID 20060843)
- Quercetin inhibits the reaction [Lipopolysaccharides results in increased phosphorylation of AKT1 protein] (PMID 18720166, 23735482)
- Quercetin inhibits the reaction [Okadaic Acid results in decreased phosphorylation of AKT1 protein] (PMID 27050422)
- Quercetin inhibits the reaction [[TNF protein co-treated with INS1 protein] results in decreased expression of AKT1 protein] (PMID 23439570)
- Quercetin inhibits the reaction [TNF protein inhibits the reaction [INS1 protein results in increased phosphorylation of AKT1 protein]] (PMID 23439570)
- Quercetin inhibits the reaction [TNF protein results in increased phosphorylation of AKT1 protein] (PMID 17449583)
- Quercetin inhibits the reaction [Dietary Fats results in increased expression of ALDH1B1 mRNA] (PMID 22447684)
- [Glutathione co-treated with Quercetin] promotes the reaction [APOA1 protein results in increased export of Cholesterol] (PMID 25204422)
- Quercetin promotes the reaction [APOA1 protein results in increased export of Cholesterol] (PMID 25204422)
- Quercetin inhibits the reaction [Dietary Fats results in increased expression of APOA4 mRNA] (PMID 22447684)
- Quercetin inhibits the reaction [APOE gene mutant form results in decreased activity of NOS3 protein] (PMID 20093625)
- Quercetin inhibits the reaction [APOE gene mutant form results in increased expression of EDN1 protein] (PMID 20093625)
- Quercetin inhibits the reaction [APOE gene mutant form results in increased expression of PTGR1 protein] (PMID 20093625)
- Quercetin inhibits the reaction [APOE gene mutant form results in increased expression of SELP protein] (PMID 20093625)
- Quercetin inhibits the reaction [APOE gene mutant form results in increased susceptibility to Dietary Fats] (PMID 24017971)
- Quercetin promotes the reaction [APOE gene mutant form results in increased expression of HMOX1 protein] (PMID 20093625)
- Quercetin inhibits the reaction [[Methionine deficiency co-treated with Choline deficiency] results in increased expression of AREG mRNA] (PMID 22915297)
- Quercetin inhibits the reaction [Ethylnitrosourea results in decreased expression of ATG12 protein] (PMID 32902906)
- ATM protein affects the susceptibility to Quercetin (PMID 21177254)
- Quercetin affects the reaction [Dietary Fats affects the expression of ATP1B1 mRNA] (PMID 27260466)
- Quercetin promotes the reaction [Dietary Fats results in decreased expression of ATP2A2 mRNA] (PMID 27260466)
- Catechin affects the reaction [Quercetin affects the expression of ATP6 mRNA] (PMID 26363153)
- Quercetin affects the reaction [Catechin affects the expression of ATP6 mRNA] (PMID 26363153)
- Quercetin inhibits the reaction [Hydrogen Peroxide results in increased phosphorylation of BAD protein] (PMID 27494022)
- [Curcumin co-treated with Quercetin] inhibits the reaction [Benzo(a)pyrene results in decreased expression of BAX protein] (PMID 28681665)
- Mirtazapine promotes the reaction [Quercetin inhibits the reaction [phenylhydrazine results in increased expression of BAX mRNA]] (PMID 38740240)
- Quercetin inhibits the reaction [4-nitro-3-cresol results in increased expression of BAX protein] (PMID 22467373)
- Quercetin inhibits the reaction [4-nitrophenol results in increased expression of BAX protein] (PMID 23997041)
- Quercetin inhibits the reaction [Benzo(a)pyrene results in decreased expression of BAX protein] (PMID 28681665)
- Quercetin inhibits the reaction [Cadmium Chloride results in increased expression of BAX protein] (PMID 21337715)
- Quercetin inhibits the reaction [CCL2 protein affects the expression of BAX mRNA] (PMID 20361964)
- Quercetin inhibits the reaction [Cisplatin results in increased expression of BAX protein] (PMID 38490643)
- Quercetin inhibits the reaction [CX3CR1 protein affects the expression of BAX mRNA] (PMID 20361964)
- Quercetin inhibits the reaction [Diethylnitrosamine results in decreased expression of BAX protein] (PMID 34726822)
- Quercetin inhibits the reaction [Okadaic Acid results in increased expression of BAX protein] (PMID 27050422)
- Quercetin inhibits the reaction [phenylhydrazine results in increased expression of BAX mRNA] (PMID 38740240)
- Quercetin promotes the reaction [Mirtazapine inhibits the reaction [phenylhydrazine results in increased expression of BAX mRNA]] (PMID 38740240)
- 3-(5'-hydroxymethyl-2'-furyl)-1-benzylindazole inhibits the reaction [Quercetin results in decreased expression of BCL2 mRNA] (PMID 17135264)
- Doxorubicin inhibits the reaction [Quercetin results in decreased expression of BCL2 protein] (PMID 15538571)
- Mirtazapine promotes the reaction [Quercetin inhibits the reaction [phenylhydrazine results in decreased expression of BCL2 mRNA]] (PMID 38740240)
- Quercetin affects the reaction [Catechin affects the expression of BCL2 mRNA] (PMID 26363153)
- [Quercetin co-treated with Curcumin] inhibits the reaction [Benzo(a)pyrene results in increased expression of BCL2 protein] (PMID 28681665)
- Quercetin inhibits the reaction [Benzo(a)pyrene results in increased expression of BCL2 protein] (PMID 28681665)
- Quercetin inhibits the reaction [Cisplatin results in decreased expression of BCL2 protein] (PMID 38490643)
- Quercetin inhibits the reaction [Dietary Fats results in decreased expression of BCL2 mRNA] (PMID 27260466)
- Quercetin inhibits the reaction [Diethylnitrosamine results in increased expression of BCL2 protein] (PMID 34726822)
- Quercetin inhibits the reaction [phenylhydrazine results in decreased expression of BCL2 mRNA] (PMID 38740240)
- Quercetin promotes the reaction [Mirtazapine inhibits the reaction [phenylhydrazine results in decreased expression of BCL2 mRNA]] (PMID 38740240)
- [Quercetin results in decreased expression of NOS2 mRNA] inhibits the reaction [Nitric Oxide results in increased expression of BCL2 mRNA] (PMID 17135264)
- [Quercetin results in decreased phosphorylation of CREB1 protein] which results in decreased expression of BCL2 mRNA (PMID 17135264)
- Tetradecanoylphorbol Acetate promotes the reaction [Quercetin results in decreased expression of BCL2 protein] (PMID 15538571)
- Quercetin inhibits the reaction [4-nitro-3-cresol results in decreased expression of BCL2L1 protein] (PMID 22467373)
- Quercetin inhibits the reaction [4-nitrophenol results in decreased expression of BCL2L1 protein] (PMID 23997041)
- Quercetin inhibits the reaction [Cadmium Chloride results in decreased expression of BCL2L1 protein] (PMID 21337715)
- Quercetin inhibits the reaction [CPG-oligonucleotide results in increased expression of BCL2L1 protein] (PMID 17046822)
- Quercetin inhibits the reaction [Ethylnitrosourea results in decreased phosphorylation of BECN1 protein] (PMID 32902906)
- Quercetin inhibits the reaction [Doxorubicin results in decreased expression of BMI1 protein] (PMID 24902966)
- Quercetin inhibits the reaction [Ethanol results in decreased expression of BMP6 mRNA] (PMID 24746831)
- Quercetin inhibits the reaction [Ethanol results in decreased expression of BMP6 protein] (PMID 24746831)
- Quercetin inhibits the reaction [Iron Carbonyl Compounds results in increased expression of BMP6 mRNA] (PMID 24746831)
- Quercetin inhibits the reaction [Iron Carbonyl Compounds results in increased expression of BMP6 protein] (PMID 24746831)
- Quercetin promotes the reaction [Ethanol inhibits the reaction [Iron Carbonyl Compounds results in increased expression of BMP6 mRNA]] (PMID 24746831)
- Quercetin inhibits the reaction [TNFSF11 protein results in increased expression of CALCR mRNA] (PMID 16434028, 19495926)
- Quercetin inhibits the reaction [lead acetate results in decreased phosphorylation of CAMK2A protein] (PMID 23855546)
- Quercetin inhibits the reaction [benzyloxycarbonylleucyl-leucyl-leucine aldehyde inhibits the reaction [IFNG protein results in increased activity of CASP1 protein]] (PMID 15914627)
- [Quercetin co-treated with Lipopolysaccharides] results in decreased expression of CASP12 mRNA (PMID 38823456)
- acetyl-aspartyl-glutamyl-valyl-aspartal inhibits the reaction [Quercetin results in increased activity of CASP3 protein] (PMID 12826665)
- Doxorubicin inhibits the reaction [Quercetin results in increased activity of CASP3 protein] (PMID 15538571)
- Mirtazapine promotes the reaction [Quercetin inhibits the reaction [phenylhydrazine results in increased expression of CASP3 mRNA]] (PMID 38740240)
- [Quercetin co-treated with Curcumin] inhibits the reaction [Benzo(a)pyrene results in decreased activity of CASP3 protein] (PMID 28681665)
- Quercetin inhibits the reaction [4-nitro-3-cresol results in increased activity of CASP3 protein] (PMID 22467373)
- Quercetin inhibits the reaction [4-nitrophenol results in increased activity of CASP3 protein] (PMID 23997041)
- Quercetin inhibits the reaction [Benzo(a)pyrene results in decreased activity of CASP3 protein] (PMID 28681665)
- Quercetin inhibits the reaction [Cadmium Chloride results in increased expression of CASP3 protein] (PMID 21337715)
- Quercetin inhibits the reaction [Cisplatin results in increased cleavage of CASP3 protein] (PMID 38490643)
- Quercetin inhibits the reaction [Diethylnitrosamine results in decreased expression of CASP3 mRNA] (PMID 34726822)
- Quercetin inhibits the reaction [Diethylnitrosamine results in decreased expression of CASP3 protein] (PMID 34726822)
- Quercetin inhibits the reaction [Hydrogen Peroxide results in increased activity of CASP3 protein] (PMID 22138401)
- Quercetin inhibits the reaction [Hydrogen Peroxide results in increased cleavage of and results in increased activity of CASP3 protein] (PMID 15876423)
- Quercetin inhibits the reaction [Okadaic Acid results in increased cleavage of CASP3 protein] (PMID 27050422)
- Quercetin inhibits the reaction [Oxaliplatin results in increased expression of CASP3 protein] (PMID 24908156)
- Quercetin inhibits the reaction [phenylhydrazine results in increased expression of CASP3 mRNA] (PMID 38740240)
- Quercetin inhibits the reaction [Streptozocin results in increased cleavage of CASP3 protein] (PMID 26887929)
- Quercetin promotes the reaction [Mirtazapine inhibits the reaction [phenylhydrazine results in increased expression of CASP3 mRNA]] (PMID 38740240)
- Quercetin results in increased expression of and results in increased activity of CASP3 protein (PMID 17039455)
- Tetradecanoylphorbol Acetate promotes the reaction [Quercetin results in increased activity of CASP3 protein] (PMID 15538571)
- Quercetin inhibits the reaction [benzyloxycarbonylleucyl-leucyl-leucine aldehyde inhibits the reaction [IFNG protein results in increased activity of CASP6 protein]] (PMID 15914627)
- Quercetin inhibits the reaction [benzyloxycarbonylleucyl-leucyl-leucine aldehyde inhibits the reaction [IFNG protein results in increased activity of CASP8 protein]] (PMID 15914627)
- [Quercetin co-treated with Curcumin] inhibits the reaction [Benzo(a)pyrene results in decreased activity of CASP9 protein] (PMID 28681665)
- Quercetin inhibits the reaction [Benzo(a)pyrene results in decreased activity of CASP9 protein] (PMID 28681665)
- Quercetin inhibits the reaction [Hydrogen Peroxide results in increased cleavage of CASP9 protein] (PMID 15876423)
- Quercetin analog inhibits the reaction [Indomethacin results in decreased expression of CAT protein] (PMID 38447874)
- Quercetin inhibits the reaction [Alloxan results in decreased activity of CAT protein] (PMID 24946265)
- Quercetin inhibits the reaction [Benzo(a)pyrene results in decreased activity of CAT protein] (PMID 18057710)
- Quercetin inhibits the reaction [Carbon Tetrachloride results in decreased activity of CAT protein] (PMID 26218279)
- Quercetin inhibits the reaction [Chloroquine results in decreased activity of CAT protein] (PMID 23607047)
- Quercetin inhibits the reaction [Chloroquine results in decreased expression of CAT mRNA] (PMID 23607047)
- Quercetin inhibits the reaction [cyanoginosin LR results in increased activity of CAT protein] (PMID 17696131)
- Quercetin inhibits the reaction [[Dietary Fats co-treated with Dietary Sucrose] results in decreased expression of CAT mRNA] (PMID 21462320)
- Quercetin inhibits the reaction [Dietary Fats results in decreased activity of CAT protein] (PMID 27260466)
- Quercetin inhibits the reaction [Diethylnitrosamine results in decreased activity of CAT protein] (PMID 34726822)
- Quercetin inhibits the reaction [Indomethacin results in decreased expression of CAT protein] (PMID 38447874)
- Quercetin inhibits the reaction [perfluorooctanoic acid results in decreased activity of CAT protein] (PMID 26054880)
- Quercetin inhibits the reaction [Hydrogen Peroxide results in increased expression of CAV1 protein] (PMID 12134086, 17108117)
- Quercetin inhibits the reaction [[lipopolysaccharide, Escherichia coli O111 B4 co-treated with IFNG protein] affects the localization of CAV1 protein] (PMID 20060843)
- Quercetin inhibits the reaction [Quercetin results in increased expression of CAV1 mRNA] (PMID 12134086)
- Quercetin inhibits the reaction [Dietary Fats results in increased expression of CCL13 mRNA] (PMID 24465016)
- dorsomorphin inhibits the reaction [Quercetin results in decreased expression of CCL2 mRNA] (PMID 24465016)
- Quercetin affects the reaction [CCL2 protein affects the activity of PTGS2 protein] (PMID 20361964)
- Quercetin inhibits the reaction [Calcium Chloride results in increased expression of CCL2 protein] (PMID 22728078)
- Quercetin inhibits the reaction [CCL2 protein affects the abundance of A2-E (N-retinylidene-N-retinylethanolamine)] (PMID 20361964)
- Quercetin inhibits the reaction [Dietary Fats results in increased expression of CCL2 mRNA] (PMID 24465016, 25614714)
- Quercetin inhibits the reaction [Dietary Fats results in increased expression of CCL2 protein] (PMID 24465016, 25614714)
- Quercetin inhibits the reaction [Lipopolysaccharides results in increased expression of CCL2 mRNA] (PMID 22210036)
- Quercetin inhibits the reaction [Lipopolysaccharides results in increased secretion of CCL2 protein] (PMID 22869926)
- Quercetin inhibits the reaction [Palmitic Acid results in increased expression of CCL2 mRNA] (PMID 25614714)
- Quercetin inhibits the reaction [Palmitic Acid results in increased expression of CCL2 protein] (PMID 25614714)
- Quercetin inhibits the reaction [Vitamin E deficiency results in increased expression of CCL2 protein] (PMID 19735175)
- [Quercetin co-treated with Lipopolysaccharides] affects the expression of CCL3 mRNA (PMID 20579867)
- Quercetin inhibits the reaction [Lipopolysaccharides results in increased expression of CCL3 mRNA] (PMID 22210036)
- Quercetin inhibits the reaction [Lipopolysaccharides results in increased expression of CCL8 mRNA] (PMID 22185406)
- Quercetin inhibits the reaction [[Methionine deficiency co-treated with Choline deficiency] results in increased expression of CCN2 mRNA] (PMID 22915297)
- Quercetin inhibits the reaction [Lipopolysaccharides results in increased expression of CCND2 mRNA] (PMID 22185406)
- Quercetin inhibits the reaction [[Dietary Fats co-treated with Dietary Sucrose] results in increased expression of CD36 mRNA] (PMID 21462320)
- Quercetin inhibits the reaction [Dietary Fats results in increased expression of CD36 mRNA] (PMID 22447684)
- Quercetin inhibits the reaction [Dietary Fats results in increased expression of CD36 protein] (PMID 22447684)
- Quercetin inhibits the reaction [[Methionine deficiency co-treated with Choline deficiency] results in increased expression of CD36 mRNA] (PMID 25712622)
- Quercetin inhibits the reaction [[Methionine deficiency co-treated with Choline deficiency] results in increased expression of CD36 protein] (PMID 25712622)
- Quercetin inhibits the reaction [Lipopolysaccharides results in increased expression of CD40 mRNA] (PMID 22185406)
- Quercetin inhibits the reaction [TLR7 protein affects the localization of CD40 protein] (PMID 26329008)
- Quercetin inhibits the reaction [TLR7 protein results in increased expression of CD40] (PMID 26329008)
- Quercetin inhibits the reaction [Dietary Fats results in increased expression of CD68 mRNA] (PMID 25614714)
- Quercetin inhibits the reaction [Dietary Fats results in increased expression of CD68 protein] (PMID 25614714)
- Quercetin inhibits the reaction [Lipopolysaccharides results in increased expression of CD69 mRNA] (PMID 22185406)
- Quercetin inhibits the reaction [lipopolysaccharide, Escherichia coli O111 B4 results in increased expression of CD80 protein] (PMID 23353651)
- TOLLIP protein affects the reaction [Quercetin inhibits the reaction [lipopolysaccharide, Escherichia coli O111 B4 results in increased expression of CD80 protein]] (PMID 23353651)
- Quercetin inhibits the reaction [lipopolysaccharide, Escherichia coli O111 B4 results in increased expression of CD86 protein] (PMID 23353651)
- TOLLIP protein affects the reaction [Quercetin inhibits the reaction [lipopolysaccharide, Escherichia coli O111 B4 results in increased expression of CD86 protein]] (PMID 23353651)
- [Quercetin co-treated with Lipopolysaccharides] results in increased expression of CDC6 mRNA (PMID 38823456)
- Quercetin inhibits the reaction [Cisplatin results in decreased expression of CDH5 protein] (PMID 38490643)
- [Curcumin co-treated with Quercetin] inhibits the reaction [Benzo(a)pyrene results in decreased expression of CDKN1A protein] (PMID 28681665)
- Quercetin inhibits the reaction [Benzo(a)pyrene results in decreased expression of CDKN1A protein] (PMID 28681665)
